RRM1-AS1 (Homo sapiens): relations recorded in Comparative Toxicogenomics Database

RRM1-AS1 is affected by sodium arsenite [PMID 34032870].